A biochemical reaction

Equation
beta-Cyclopiazonate + Acceptor <=> Cyclopiazonic acid + Reduced acceptor

Compounds
- Acceptor (C00028)
- Reduced acceptor (C00030)
- beta-Cyclopiazonate (C02899, C20H22N2O3)
- Cyclopiazonic acid (C03032, C20H20N2O3)

Substrate-product pairs
- beta-Cyclopiazonate / Cyclopiazonic acid (RC01070)

This reaction is beta-cyclopiazonate:(acceptor) oxidoreductase (cyclizing).
KEGG reaction R04080

Enzymes
- beta-cyclopiazonate dehydrogenase (EC 1.21.99.1)

Cross-references
- RHEA: 14528
